Relations of Homo sapiens PLPP4 in HumanCyc, through Pathway Commons
These relations were computed from reaction records, so a cited paper may support only one of the underlying steps.

PLPP4 catalyses a step that follows the step catalysed by GPLD1 [PMID 17590538]; NAPEPLD [PMID 16527816, 17590538]; PLD1 [PMID 9973503, 10224668, 15294978, 16497229, 17590538, 20359546]; PLD2 [PMID 9973503, 10224668, 15294978, 16497229, 17590538]; PLD3 [PMID 9973503, 10224668, 15294978, 16497229, 17590538]; PLD4 [PMID 9973503, 10224668, 15294978, 16497229, 17590538]; PLD6 [PMID 17590538].
PLPP4 catalyses a step that precedes the step catalysed by CEPT1 [PMID 10191259, 17590538]; DAGLA [PMID 14610053, 17590538]; DAGLB [PMID 14610053, 17590538]; LIPE [PMID 8812477, 17590538]; SELENOI [PMID 17132865, 17590538].